Nrf2 signaling cascade
Cyanate Induces Oxidative Stress Injury and Abnormal Lipid Metabolism in Liver through Nrf2/HO-1. Ling Hu, et al. Molecules. 2019 Sep;24(18):3231. PMC6767610, F8

Model of Nrf2 signaling cascade. Cyanate may reduce the release of Nrf2 into the nucleus by inhibiting the uncoupling of the Nrf2-Keap1 complex, thus the expression of antioxidant enzymes (including HO-1) and a series of detoxifying substances are reduced, resulting in excessive release of ROS. Further impairs mitochondrial damage and abnormal energy metabolism. This results in a decrease in the level of p-AMPK and activation of the mTOR pathway, causing lipid deposition to further damage the liver. More importantly, these signaling pathways play a key role in oxidative stress and inhibition of lipid accumulation.

Automatic matches of the figure's words to Homo sapiens gene names (unchecked): MTOR, PRKAG2, PRKAG3, KEAP1, PRKAB1, PRKAB2, PRKAG1, PRKAA1, PRKAA2, HMOX1
